GLC transport in Acinetobacter baumannii AYE
Subsystem of iCN718, a genome-scale metabolic model of Acinetobacter baumannii AYE. It holds 1 reaction.

reaction | equation | compartment | EC | gene rule | PMID
D-glucose transport via ABC system | ATP C10H12N5O13P3 [cytosol] + D-Glucose [extracellular space] + H2O [cytosol] -> ADP C10H12N5O10P2 [cytosol] + D-Glucose [cytosol] + H+ [cytosol] + Phosphate [cytosol] | several | 3.6.3.17 | - | -